Class: voltage-gated ion channel

Ligands:
- Approved drug: amiodarone (channel blocker; pKd 4.5; human; PMID 11896454)
- Approved drug: capsaicin (channel blocker; pIC50 4.6; mouse; PMID 9488722)
- Approved drug: diltiazem (channel blocker; pIC50 4.2; mouse; PMID 9488722)
- Approved drug: fampridine (channel blocker, non-selective; pIC50 3.6; mouse; PMID 9488722)
- Approved drug: fampridine (channel blocker, pore blocker; pKd 3.8; mouse; PMID 16801386)
- Approved drug: flecainide (channel blocker; pKd 5.1; human; PMID 11896454)
- Approved drug: nifedipine (channel blocker; pIC50 4.9; mouse; PMID 9488722)
- Approved drug: quinidine (channel blocker; pKd 4.8; human; PMID 11896454)
- Approved drug: verapamil (channel blocker; pKd 4.8; human; PMID 11896454)
- CP-339818 (channel blocker; pIC50 5.0; mouse; PMID 9488722)
- ShK Toxin (channel blocker; pIC50 7.9; mouse; PMID 9488722)
- conkunitzin-S1 toxin (channel blocker, pore blocker; pIC50 6.4; mouse; PMID 22438204)
- cromakalim (channel blocker; pIC50 3.3; mouse; PMID 9488722)
- margatoxin (channel blocker; pIC50 6.9; mouse; PMID 9488722)
- noxiustoxin (channel blocker; pIC50 7.7; mouse; PMID 9488722)
- resiniferatoxin (channel blocker; pIC50 4.7; mouse; PMID 9488722)
- tedisamil (channel blocker; pIC50 4.7; mouse; PMID 9488722)
- tetraethylammonium (channel blocker; pKd 4.1; human; PMID 11896454)
- tetraethylammonium (channel blocker; pIC50 1.1; mouse; PMID 9488722)

Target: Kv1.7
Family: Voltage-gated potassium channels (Kv)
Genes: human KCNA7; mouse Kcna7; rat Kcna7